Protoporphyrin-IX biosynthesis in Salmonella typhi

Class: Porphyrin-containing compound metabolism

Sub-pathway: 5-aminolevulinate from L-glutamyl-tRNA(Glu)
Step 1 of 2: Glutamyl-tRNA reductase, gene hemA (STY1902), UniProt P0A1Q7, EC 1.2.1.70
  (S)-4-amino-5-oxopentanoate + tRNA(Glu) + NADP(+) = L-glutamyl-tRNA(Glu) + NADPH + H(+) [RHEA:12344]
  Evidence for the pathway: by sequence model
Step 2 of 2: Glutamate-1-semialdehyde 2,1-aminomutase, gene hemL (STY0223), UniProt Q8Z9B4, EC 5.4.3.8
  (S)-4-amino-5-oxopentanoate = 5-aminolevulinate [RHEA:14265]
  Cofactors: pyridoxal 5'-phosphate
  Location: Cytoplasm
  Evidence for the pathway: by sequence model

Sub-pathway: coproporphyrinogen-III from 5-aminolevulinate
Step 2 of 4: Porphobilinogen deaminase, gene hemC (STY3621), UniProt P0A1Q9, EC 2.5.1.61
  4 porphobilinogen + H2O = hydroxymethylbilane + 4 NH4(+) [RHEA:13185]
  Cofactors: dipyrromethane
Step 4 of 4: Uroporphyrinogen decarboxylase, gene hemE (STY3718), UniProt Q8Z329, EC 4.1.1.37
  uroporphyrinogen III + 4 H(+) = coproporphyrinogen III + 4 CO2 [RHEA:19865]
  Location: Cytoplasm
  Function: Catalyzes the decarboxylation of four acetate groups of uroporphyrinogen-III to yield coproporphyrinogen-III.
  Evidence for the pathway: by sequence model

Sub-pathway: protoporphyrinogen-IX from coproporphyrinogen-III (AdoMet route)
Step 1 of 1: Oxygen-independent coproporphyrinogen III oxidase, gene hemN (STY3877), UniProt P0A1E2, EC 1.3.98.3
  coproporphyrinogen III + 2 S-adenosyl-L-methionine = protoporphyrinogen IX + 2 5'-deoxyadenosine + 2 L-methionine + 2 CO2 [RHEA:15425]
  Cofactors: [4Fe-4S] cluster
  Location: Cytoplasm
  Function: Involved in the heme biosynthesis. Catalyzes the anaerobic oxidative decarboxylation of propionate groups of rings A and B of coproporphyrinogen III to yield the vinyl groups in protoporphyrinogen IX.

Sub-pathway: protoporphyrinogen-IX from coproporphyrinogen-III (O2 route)
Step 1 of 1: Oxygen-dependent coproporphyrinogen-III oxidase, gene hemF (STY2688), UniProt Q8Z4U8, EC 1.3.3.3
  coproporphyrinogen III + O2 + 2 H(+) = protoporphyrinogen IX + 2 CO2 + 2 H2O [RHEA:18257]
  Cofactors: a divalent metal cation
  Location: Cytoplasm
  Function: Involved in the heme biosynthesis. Catalyzes the aerobic oxidative decarboxylation of propionate groups of rings A and B of coproporphyrinogen-III to yield the vinyl groups in protoporphyrinogen-IX.
  Evidence for the pathway: by sequence model
